2-[(E)-{[(2R,3S,4R,5R)-2,3,4,5-tetrahydroxyoxan-2-yl]methylidene}amino]acetate + H2O + H(+) = 2-dehydro-D-glucose + glycine
Rhea reaction RHEA:77803

Left side:
- 2-[(E)-{[(2R,3S,4R,5R)-2,3,4,5-tetrahydroxyoxan-2-yl]methylidene}amino]acetate: CHEBI:228142; formula C8H12NO7, charge -1; SMILES O=C([O-])C/N=C/[C@@]1(O)OC[C@@H](O)[C@@H](O)[C@@H]1O
- H2O [water]: CHEBI:15377; formula H2O, charge 0; SMILES O
- H(+) [hydron]: CHEBI:15378; formula H, charge 1; SMILES [H+]
Right side:
- 2-dehydro-D-glucose [2-dehydro-D-glucopyranose]: CHEBI:16609; formula C6H10O6, charge 0; SMILES O=C1C(O)O[C@H](CO)[C@@H](O)[C@@H]1O
- glycine [glycine zwitterion]: CHEBI:57305; formula C2H5NO2, charge 0; SMILES [NH3+]CC(=O)[O-]
Reaction SMILES (left to right): O=C([O-])C/N=C/[C@@]1(O)OC[C@@H](O)[C@@H](O)[C@@H]1O.[H]O[H].[H+]>>O=C1C(O)O[C@H](CO)[C@@H](O)[C@@H]1O.[NH3+]CC(=O)[O-]
Status: approved, chemically balanced.
Cross-references: MetaCyc RXN-22780
Comment: RHEA:77803 part of RHEA:77783 This reaction may occur spontaneously. Published in: Horiuchi, T., Kurokawa, T. and Saito, N. Purification and properties of fructosyl-amino acid oxidase from Corynebacterium sp. 2-4-1. Agr Biol Chem Tokyo 53 (1989) 103–110. DOI: 10.1080/00021369.1989.10869245
Specific form of: an (E)-{[(2R,3S,4R,5R)-2,3,4,5-tetrahydroxyoxan-2-yl]methylidene}amine + H2O + H(+) = an aliphatic amine + 2-dehydro-D-glucose (RHEA:77795)

Literature: PMID:14568004, PMID:12506967
